Cyclohexane: biotransformation pathway (enviPath, EAWAG-BBD)

Cyclohexane is a natural constituent of crude petroleum. Petroleum products occur naturally or are released into the environment as industrial wastes or sometimes released accidently. [http://www.ncbi.nlm.nih.gov/pubmed/14568154|Rouviere P. E. and Chen M. W. (2003)] have isolated a bacterial strain, belonging to the class of beta-proteobacteria - Brachymonas petroleovorans CHX. This bacterium is capable of using cyclohexane as a carbon source for its growth. [http://www.ncbi.nlm.nih.gov/pubmed/15658985| Brzostowicz et al. (2005)] have identified two gene clusters in the above bacterium that are induced in presence of cyclohexane and are involved in cyclohexane metabolism. One gene cluster encodes enzymes involved in oxidation of cyclohexane to cyclohexanol. The enzyme catalyzing this reaction is found to be homologous to butane monooxygenase, encoded by the bmo gene operon, whose nucleotide sequence is reported ([http://www.ncbi.nlm.nih.gov/pubmed/12427952|Sluis et al., 2002]). The second larger cluster of genes encodes all the enzymes required for oxidation of cyclohexanol to adipate. Bacteria, such as Acinetobacter sp. NCIB 9871 and Rhodococcus globerulus CL1, are also known to grow on Cycloxanol. It is suggested that adipate continues to be degraded into carbon dioxide by a beta-oxidation process. A similar pathway showing cyclohexanol degradation is also illustrated in the KEGG database.